SynGO synapse annotation of Pclo
Organism: Mus musculus
Type: Gene Ontology causal activity model
Rationale: "To test whether Piccolo knockdown could inhibit activity-dependent EGFP-actin clustering, we infected neurons with either EGFP-actin or EGFP-actin/Pclo28 constructs, and compared the changes in fluorescence intensity and number/unit axon length of EGFP-actin clusters before and after 90 mm KCl depolarization. Strikingly, neurons lacking Piccolo had less punctate, more diffuse distributions of axonal EGFP-actin under basal conditions (Fig. 6B,C,E), and dramatically decreased clustering of presynaptic EGFP-actin following high-K+ depolarization (Fig. 6B,D,E). A similar attenuation of EGFP-actin clustering was seen in wild-type neurons pretreated with the actin depolymerizing drug latrunculin A (Fig. 6A,D,E). Similarly, we found that jasplakinolide induced EGFP-actin clustering in Pclo28-expressing neurons (Fig. 6C-E), indicating that these neurons were still capable of F-actin polymerization. However, <40% of these clusters colocalized with presynaptic markers compared with ~70% in wild-type neurons (Fig. 5C), further indicating that presynaptic F-actin assembly was specifically impaired in the absence of Piccolo.". Experimental description: M&M: "Mouse hippocampal cultures were similarly prepared from P0-P1 pups" Antibody: "Antibodies against Piccolo (rabbit) and MAP2 (rabbit and mouse) were used as previously described" PMID:10833299.
Gene products: Pclo

Annotated activities:
1. activity of Pclo [cell-based assay, confocal microscopy, over expression analysis, pharmacological assay: PMID 21976510]
   part of: presynaptic actin cytoskeleton organization (occurs in hippocampal formation) [PMID 21976510]